S-benzyl-L-cysteinylglycine + H2O = S-benzyl-L-cysteine + glycine
Rhea reaction RHEA:62568

Participants:
- S-benzyl-L-cysteinylglycine [S-benzyl-L-cysteinylglycine zwitterion]: CHEBI:145802; formula C12H16N2O3S, charge 0; SMILES [NH3+][C@@H](CSCc1ccccc1)C(=O)NCC(=O)[O-]
- H2O [water]: CHEBI:15377; formula H2O, charge 0; SMILES O
- S-benzyl-L-cysteine [S-benzyl-L-cysteine zwitterion]: CHEBI:145803; formula C10H13NO2S, charge 0; SMILES [NH3+][C@@H](CSCc1ccccc1)C(=O)[O-]
- glycine [glycine zwitterion]: CHEBI:57305; formula C2H5NO2, charge 0; SMILES [NH3+]CC(=O)[O-]
Reaction SMILES (left to right): [NH3+][C@@H](CSCC1=CC=CC=C1)C(=O)NCC(=O)[O-].[H]O[H]>>[NH3+][C@@H](CSCC1=CC=CC=C1)C(=O)[O-].[NH3+]CC(=O)[O-]
Status: approved, chemically balanced.
Cross-references: MetaCyc RXN-19568
Specific form of: an S-substituted L-cysteinylglycine + H2O = an S-substituted L-cysteine + glycine (RHEA:60444)

Enzymes curated in Swiss-Prot (8 proteins, 8 organisms):
- Corynebacterium striatum: tpdA, Cysteinylglycine-S-conjugate dipeptidase (B2KZE7; physiological direction left-to-right; experimental; PMID:18515361)
- Rattus norvegicus (Rat): Lap3, Cytosol aminopeptidase (Q68FS4; physiological direction left-to-right; experimental; PMID:6108111)
- Bos taurus (Bovine): LAP3, Cytosol aminopeptidase (P00727; physiological direction left-to-right; by similarity)
- Homo sapiens (Human): LAP3, Cytosol aminopeptidase (P28838; physiological direction left-to-right; by similarity)
- Mesocricetus auratus (Golden hamster): LAP3, Cytosol aminopeptidase (P86249; physiological direction left-to-right; by similarity)
- Mus musculus (Mouse): Lap3, Cytosol aminopeptidase (Q9CPY7; physiological direction left-to-right; by similarity)
- Sus scrofa (Pig): LAP3, Cytosol aminopeptidase (P28839; physiological direction left-to-right; by similarity)
- Xenopus tropicalis (Western clawed frog) (Silurana tropicalis): lap3, Cytosol aminopeptidase (Q5XGB9; physiological direction left-to-right; by similarity)

Literature: PMID:18515361
